Enzymatic Noncovalent Synthesis
Enzymatic Noncovalent Synthesis. Hongjian He, et al. Chem Rev. ;120(18):9994-10078. PMC7530130, F28

(A) Enzymatic reaction of phosphoinositides PtdIns(x,y)Pn control several kinds of signaling processes. Einactive: proteins contain phosphoinositide-recognition domains and assume an inactive conformation. Phosphorylated phosphoinositide (PtdIns(x,y)Pn+1) recruits the protein to the membrane, and to interact with integral (I) or peripheral (P) membrane proteins. The complex can remain active at the membrane and recruit additional proteins. The protein can return to the cytosol in an activated (i.e. phosphorylated) form (Eactive). Adapted from Ref. . Copyright © 2005 by The Company of Biologists. (B) Diagram of the mechanistic findings for the TAM-MLKL input into the necroptosis pathway, which involves enzymatic phosphorylation and assembly. Adapted from Ref. . Copyright © 2019 by Elsevier Inc.

Candidate Homo sapiens genes, from OCR of the figure and alias matching: TNF, RIPK1, TAM, MLKL
